CXCL12 (chemokine (C-X-C motif) ligand 12)
Signalling relations curated in SPIKE. Organism: Homo sapiens.

- Upstream: MIR23A inhibits (-) CXCL12. activity assay [Lewis 2003, PMID 14697198]
- Upstream: ESR1 activates (+) CXCL12 by transcription regulation [Zhu 2006, PMID 16912174]
- Interacts with: DPP8 [PMID 18275857]; DPP4 [PMID 18275857]